ganoderiol F
Mus musculus, Comparative Toxicogenomics Database, MeSH C513307

Ganoderiol F results in increased expression of protein:
- Hmox1 (PMID 25239868)

Effects on cell and tissue processes:
- ganoderiol F inhibits the reaction [Lipopolysaccharides results in increased nitric oxide biosynthetic process], in Macrophages, Cell Line, Tumor (PMID 25239868)
- tin protoporphyrin IX inhibits the reaction [ganoderiol F inhibits the reaction [Lipopolysaccharides results in increased nitric oxide biosynthetic process]], in Macrophages, Cell Line, Tumor (PMID 25239868)
